Reaction: NAD+ + 3alpha,7alpha,26-Trihydroxy-5beta-cholestane <-> NADH + H+ + 3alpha,7alpha-Dihydroxy-5beta-cholestan-26-al (SABIO-RK)